Pathway: glycerophospholipid metabolism
Organism: Shewanella oneidensis (strain ATCC 700550 / JCM 31522 / CIP 106686 / LMG 19005 / NCIMB 14063 / MR-1)

Class: Membrane lipid metabolism

Member: Glycerol-3-phosphate dehydrogenase [NAD(P)+], gene gpsA (SO_0053), UniProt Q8EKN9, EC 1.1.1.94
  dihydroxyacetone phosphate + NADH + H(+) => sn-glycerol 3-phosphate + NAD(+) [RHEA:11092]
  dihydroxyacetone phosphate + NADPH + H(+) => sn-glycerol 3-phosphate + NADP(+) [RHEA:11096]
  Location: Cytoplasm
  Evidence for the pathway: by sequence model
